Pinosylvin (cpd01203) in ModelSEED biochemistry

formula C14H12O2, charge 0, mass 212.0; SMILES Oc1cc(O)cc(/C=C/c2ccccc2)c1; InChIKey YCVPRTHEGLPYPB-VOTSOKGWSA-N

Synonyms: (E)-3,5-stilbenediol; (E)-5-(2-phenylethenyl)-1,3-benzenediol; (E)-pinosylvin; 3,5-Stilbenediol; 3,5-stilbenediol; 5-[(1E)-2-phenylethenyl]benzene-1,3-diol; 5-[(E)-2-phenylvinyl]benzene-1,3-diol; trans-3,5-dihydroxystilbene

KEGG C01745; MetaCyc CPD-438; ChEBI 17323

Formed in:
- 3 H+ + 3 Malonyl-CoA + Cinnamoyl-CoA => 4 CoA + 4 CO2 + Pinosylvin (rxn01814, EC 2.3.1.146)
Consumed in:
- S-Adenosyl-L-methionine + Pinosylvin <=> S-Adenosyl-homocysteine + H+ + 5-Methoxy-3-stilbenol (rxn24329)